Organism: Rhodobacterales
Source: RegPrecise 3
Regulator type: Transcription factor
Regulation mode: repressor (activator)
Genomes: Silicibacter TM1040 (4 genes); Sulfitobacter sp. EE-36 (2 genes); Roseovarius nubinhibens ISM (2 genes); Silicibacter pomeroyi DSS-3 (2 genes); Oceanicola batsensis HTCC2597 (2 genes); Rhodobacter sphaeroides 2.4.1 (4 genes); Jannaschia sp. CCS1 (1 genes); Loktanella vestfoldensis SKA53 (3 genes); Oceanicola granulosus HTCC2516 (2 genes); Roseobacter sp. MED193 (2 genes); Roseovarius sp. 217 (3 genes); Rhodobacterales bacterium HTCC2654 (4 genes); Paracoccus denitrificans PD1222 (2 genes)
Most common sites: ATGAATTTGTCTCAC, GTGAGACAAATTCAT, ATGAAGTTGTCTCAC, GTGAGACAACTTCAT, GTGAATCAAATTCAT, GTGAGGCAAGCTCAT

Regulated gene orthologs, most conserved first:
- metR (Homocysteine-responsive transcriptional regulator of methionine metabolism, LysR family): 12 of 13 genomes (TM1040_1699, EE36_03123, ISM_08345, SPO3015, OB2597_00770, RSP_2171, SKA53_15331, OG2516_06419, MED193_22236, ROS217_15585, RB2654_08000, Pden_2318)
- metF (5,10-methylenetetrahydrofolate reductase (EC 1.5.1.20)): 12 of 13 genomes (TM1040_1700, EE36_03128, ISM_08350, SPO3016, OB2597_00765, RSP_2172, SKA53_15326, OG2516_06424, MED193_22231, ROS217_15580, RB2654_08005, Pden_2319)
- metH (5-methyltetrahydrofolate--homocysteine methyltransferase (EC 2.1.1.13)): 4 of 13 genomes (TM1040_3618, RSP_3346, SKA53_15401, RB2654_20218)
- metH2 (Methionine synthase I (cobalamin-dependent), methyltransferase domain): 3 of 13 genomes (TM1040_3617, RSP_3347, RB2654_20213)
- bhmT (Betaine--homocysteine S-methyltransferase (EC 2.1.1.5)): 2 of 13 genomes (Jann_2547, ROS217_19582)

Regulog: MetR - Rhodobacterales
Biological process: Methionine biosynthesis
Effector: Homocysteine
Regulator family: LysR
